CWC22 (Homo sapiens): relations recorded in Comparative Toxicogenomics Database
This database curates links between chemicals and genes. Its gene-to-gene pairs are inferred by rule, often only because both genes are linked to the same chemical, so the cited papers may not show a direct effect.

CWC22 has its expression controlled by NOG [PMID 27188386].
CWC22 has its state changed by AQP7 [PMID 11972053, 32406909]; AQP9 [PMID 11972053, 19341753, 32406909]; AS3MT [PMID 28537708, 32406909]; CTSL [PMID 23968587, 32406909]; GSTO1 [PMID 16930657, 32406909]; PNP [PMID 12928150, 19248796, 32406909]; SLCO1B1 [PMID 16479312, 32406909].
CWC22 is affected by Copper [PMID 22692975]; FR900359 [PMID 37730182]; N(alpha)-methyl-L-tryptophan [PMID 31054353]; aristolochic acid A [PMID 33212167]; arsenite(3-) [PMID 32406909]; benzo[a]pyrene [PMID 27901495]; cisplatin [PMID 27392435]; coumarin [PMID 35688186]; crocidolite asbestos [PMID 18687144]; cyclosporin A [PMID 25562108]; dicrotophos [PMID 28302478]; dorsomorphin [PMID 27188386]; formaldehyde [PMID 20655997]; perfluorooctane-1-sulfonic acid [PMID 27153767]; phenylmercury acetate [PMID 26272509, 27188386]; ribonucleotide; sodium arsenite [PMID 21925251, 28589171]; trichostatin A [PMID 15901671, 24935251, 26272509, 27188386]; valproic acid [PMID 15901671, 23179753, 24383497, 25192806, 25979313, 26272509 and 2 more].
CWC22 is in a complex with G3BP1.